Coagulation profile of endothelial surface during normal (left panel) and activated state (right panel)
Pathophysiology of Acute Illness and Injury. Sergio Arlati. Operative Techniques and Recent Advances in Acute Care and Emergency Surgery. 2018 Jun 14 :11-42. PMC7122041, F9

Coagulation profile of endothelial surface during normal (left panel) and activated state (right panel). The anticoagulant profile is normally obtained by inhibition of thrombin (TR) activation of factor X by thrombomodulin (TM) expression on endothelial surface with formation of the activated protein C complex (APC). Antithrombin III (ATIII) further inhibits Thrombin activity by preventing its binding with receptor (TRr). Also tissue factor (TF) is not expressed on the endothelium, while its main physiological inhibitor, tissue factor pathway inhibitor (TFPI), is normally released by the intact endothelium. Finally the tissue plasminogen activator (tPA) catalyzes the zymogen plasminogen into plasmin, while tissue plasminogen activator inhibitor type-1 (tPAI-1) is reduced. After hypoxia, injury, or sepsis, the damaged endothelium expresses large amounts of TF, while TFPI release is inhibited. Also thrombomodulin receptor is internalized thus reducing APC formation, while decreased ATIII synthesis and degradation by serine protease increases the activity of thrombin. Finally tPAI-1 synthesis and release are increased thus reducing the formation of plasmin

Automatic matches of the figure's words to Homo sapiens gene names (unchecked): TF, APC, PLG, PC, TFPI
